Pathway figure: Targeting Long Non-Coding RNAs in Hepatocellular Carcinoma: Progress and Prospects
Paper: Targeting Long Non-Coding RNAs in Hepatocellular Carcinoma: Progress and Prospects. Xinrong Lin, et al. Front Oncol. 2021;11:670838. PMC8267409, F4
Automatic matches of the figure's words to Homo sapiens gene names (unchecked): MDM2, MEG3, STAT3, JAK2, ADH4, EPCAM, MTOR, PTEN, EZH2

Caption: (A) Signaling pathway of TUG1: TUG1 affects cell invasion, metastasis, and proliferation by up-regulating EMT and JAK2/STAT3 pathway. (B) Signaling pathway of LINC00152: LINC00152 affects cell invasion, metastasis, and proliferation by up-regulating EMT and mTOR pathway. (C) Signaling pathway of MEG3: MEG3 affects cell proliferation and apoptosis by up-regulating P53 and ADH4. (D) Signaling pathway of PTENP1: PTENP1 affects cell invasion, proliferation, migration, and autophagy by up-regulating miR-17, miR-19b, and miR-20a as well as down-regulating the PI3K/AKT pathway.
